Enzyme: orcinol 2-monooxygenase
EC 1.14.13.6
Class: Oxidoreductases > Acting on paired donors, with incorporation or reduction of molecular oxygen > With NADH or NADPH as one donor, and incorporation of one atom of oxygen into the other donor
Systematic name: orcinol,NADH:oxygen oxidoreductase (2-hydroxylating)
Also called: orcinol hydroxylase

## Reaction
* orcinol + NADH + H+ + O2 = 2,3,5-trihydroxytoluene + NAD+ + H2O

## Reactions in KEGG
* Orcinol + Oxygen + NADH + H+ <=> 2,3,5-Trihydroxytoluene + NAD+ + H2O (R02830)

## Substrates
* orcinol; NADH; H+; O2

## Products
* 2,3,5-trihydroxytoluene; NAD+; H2O

## Comment
* A flavoprotein (FAD).

## History
* EC 1.14.13.6 created 1972

## References
* Otha Y and Ribbons DW. Crystallization of orcinol hydroxylase from Pseudomonas putida. FEBS Lett 11:189-192 (1970) PMID:11945483
